Pathway figure: Nrf2-NFkB cross-talk during the tBHQ PreT model
Paper: Tert-buthylhydroquinone pre-conditioning exerts dual effects in old female rats exposed to 3-nitropropionic acid. Alejandro Silva-Palacios, et al. Redox Biol. 2017 Aug;12:610-624. PMC5384325, F9
Possible Mus musculus genes, matched automatically to the figure's text: oh, Cul3, 106821731

Caption: Nrf2-NFkB cross-talk during the tBHQ PreT model. Mitochondrial dysfunction caused by inhibition of succinate dehydrogenase (SDH) in the presence of 3-NP is characterized by ATP depletion along with ROS generation, causing striatal GABAergic cell death. tBHQ, once metabolized, plays a dual (antioxidant/pro-oxidant) role due by generation superoxide anion (•O2) and hydrogen peroxide (H2O2) (red and blue stars, respectively), who oxidize Keap-1 and allow Nrf2 nuclear translocation. Nrf2 along with small Maf binds to the ARE/EpRE (antioxidant response element/electrophiles), allowing the transcription of genes for antioxidants enzymes such as superoxide dismutase (SOD), exerting neuroprotection and maintaining cellular architecture, protected against neuronal cell death and reactive gliosis reactive, probably by decreasing ROS. The ROS produced by tBHQ metabolism also allow the activation of other transcription factors such as NFκB, which is sensitive to changes in redox state, and which initiates different cellular responses against stress in old animals. NFκB in the nucleus binds the IRE (inflammatory response element) permitting transcription of genes related to inflammatory response. Interestingly, ROS produced by tBHQ redox cycles might cause lipid damaged, thus playing a dual antioxidant/pro-oxidant role. The crosstalk mechanism between NFκB and Nrf2 illustrates the NFκB transcriptional activation and its putative interaction with Maf or other Nrf2 regulatory proteins. Conversely, Nrf2 signaling activation and consequent NFκB pathway inhibition has been demonstrated elsewhere . Abbreviations: P, phosphorylation; Ub, ubiquitination; Maf, small Maf proteins; CBP, CREB-binding protein; Cul3, (Cullin3)-based ubiquitin E3 ligase complex, IκBα, regulatory subunit phosphorylates specific Ser residues. (For interpretation of the references to color in this figure legend, the reader is referred to the web version of this article.)
